Zonisamide
Mus musculus, Comparative Toxicogenomics Database, MeSH D000078305

Zonisamide results in decreased expression of protein:
- Ifng (PMID 10982153)

Zonisamide results in decreased activity of protein:
- Maob (PMID 19948168)

Zonisamide results in increased expression of protein:
- Th (PMID 19199078)

Interactions in context:
- Zonisamide inhibits the reaction [1-Methyl-4-phenyl-1,2,3,6-tetrahydropyridine results in increased expression of GFAP protein] (PMID 19199078)
- Zonisamide inhibits the reaction [[MAOB protein results in increased metabolism of 1-Methyl-4-phenyl-1,2,3,6-tetrahydropyridine] which results in increased chemical synthesis of 1-Methyl-4-phenylpyridinium] (PMID 19948168)
- Zonisamide inhibits the reaction [Selegiline binds to MAOB protein] (PMID 19948168)
- [Zonisamide co-treated with 1-Methyl-4-phenyl-1,2,3,6-tetrahydropyridine] affects the activity of TH protein (PMID 19948168)
- Zonisamide inhibits the reaction [1-Methyl-4-phenyl-1,2,3,6-tetrahydropyridine results in decreased expression of TH protein] (PMID 19199078)
